8 reactions in ModelSEED biochemistry, ordered through shared intermediates.

1. rxn40108 | 1-O-vanilloyl-beta-D-glucose:cyanidin-3-O-beta-D-glucoside 7-O-beta-D-glucosyltransferase | Cyanidin 3-O-glucoside + 1-O-Vanilloyl-beta-D-glucose <=> H+ + Vanillate + Cyanidin 3,7-di-O-beta-D-glucoside | EC 2.4.1.300
2. rxn47574 | cyanidin 3,7-diglucoside beta-glucosidase | H2O + Cyanidin 3,7-di-O-beta-D-glucoside <=> D-Glucose + Cyanidin 3-O-glucoside
3. rxn41110 | cyanidin 3-O-glucoside 5-O-glucosyltransferase (p-hydroxybenzoate-glucose) | Cyanidin 3-O-glucoside + 1-O-4-hydroxybenzoyl-beta-D-glucose <=> H+ + 4-Hydroxybenzoate + Cyanidin 3,7-di-O-beta-D-glucoside | EC 2.4.1.300
4. rxn44178 | unnamed reaction | Cyanidin 3-O-glucoside + 1-O-Vanilloyl-beta-D-glucose => H+ + Vanillate + cyanidin-3,5-diglucoside | dG'0 -20.9 +/- 0.6 kcal/mol (eQuilibrator)
5. rxn44405 | cyanidin 3-O-glucoside 5-O-glucosyltransferase (feruloyl-glucose) | Cyanidin 3-O-glucoside + 1-Feruloyl-D-glucose => H+ + Ferulate + cyanidin-3,5-diglucoside | dG'0 -20.9 +/- 0.6 kcal/mol (eQuilibrator)
6. rxn45062 | cyanidin 3-O-glucoside 7-O-glucosyltransferase | Cyanidin 3-O-glucoside + 1-Feruloyl-D-glucose <=> H+ + Ferulate + Cyanidin 3,7-di-O-beta-D-glucoside
7. rxn45735 | cyanidine 3,5-diglucoside beta-glucosidase | D-Glucose + Cyanidin 3-O-glucoside => H2O + cyanidin-3,5-diglucoside | dG'0 -13.6 +/- 0.4 kcal/mol (eQuilibrator)
8. rxn46056 | unnamed reaction | 1-O-Sinapoyl-beta-D-glucose + Cyanidin 3-O-glucoside => H+ + Sinapate + cyanidin-3,5-diglucoside

Name of this MetaCyc pathway: cyanidin diglucoside biosynthesis (acyl-glucose dependent)
Classes: Anthocyanin Biosynthesis; Flavonoid Biosynthesis; Phenylpropanoid Derivative Biosynthesis; Secondary Metabolite Biosynthesis